Drug: Bazedoxifene acetate (JAN/USAN)
KEGG drug D03062
Also called: Viviant (TN)

[Properties]
  Formula: C30H34N2O3. C2H4O2
  Exact mass: 530.2781
  Mol weight: 530.65

[Efficacy]
  Osteoporosis agent, Selective estrogen receptor modulator (SERM)

[Targets]
  NR3A (ESR)

[Pathways of the targets]
  Estrogen signaling pathway (hsa04915)
  Endocrine and other factor-regulated calcium reabsorption (hsa04961)

[Class]
  Hormonal agent
  DG01619  Estrogen receptor antagonist/modulator
  DG01621  Selective estrogen receptor modulator
  Musculo-skeletal system agent
  DG03232  Osteoporosis agent

[Classification]
  Anatomical Therapeutic Chemical (ATC) classification > G GENITO URINARY SYSTEM AND SEX HORMONES > G03 SEX HORMONES AND MODULATORS OF THE GENITAL SYSTEM > G03X OTHER SEX HORMONES AND MODULATORS OF THE GENITAL SYSTEM > G03XC Selective estrogen receptor modulators > G03XC02 Bazedoxifene
  Therapeutic category of drugs in Japan > 3  Agents affecting metabolism > 39  Other agents affecting metabolism > 399  Miscellaneous > 3999  Others
  Drug groups > Hormonal agent > DG01619  Estrogen receptor antagonist/modulator > DG01621  Selective estrogen receptor modulator
  Drug groups > Musculo-skeletal system agent > DG03232  Osteoporosis agent
  Drug classes > Musculo-skeletal system agent > DG03232  Osteoporosis agent
  Target-based classification of drugs > Nuclear receptors > Estrogen like receptors > Estrogen receptor > NR3A (ESR)
  New drug approvals in Europe [br08329.html] > European public assessment reports (EPAR) authorised medicine
  New drug approvals in Japan [br08318.html] > Drugs with new active ingredients
  New drug approvals in the USA, Europe and Japan [br08328.html] > Approval dates by FDA, EMA and PMDA

[Comment]
  Benzothiophene derivative
  Prevention or treatment of osteoporosis
  Therapeutic category: 3999
  ATC code: G03XC02
  Product: D03062<JP>
  Product (mixture): D10579<US>

[Cross-references]
  CAS: 198481-33-3
  PubChem: 17397217
  LigandBox: D03062
  NIKKAJI: J2.113.261F
